Organism: Burkholderia pseudomallei (strain 1106a)

Member: Acyl carrier protein, gene acpP (BURPS1106A_2850), UniProt A3NXM6
  Location: Cytoplasm
  Function: Carrier of the growing fatty acid chain in fatty acid biosynthesis.
  Evidence for the pathway: by sequence model
Member: Beta-ketoacyl-[acyl-carrier-protein] synthase III, gene fabH (BURPS1106A_2853), UniProt A3NXM9, EC 2.3.1.180
  malonyl-[ACP] + acetyl-CoA + H(+) = 3-oxobutanoyl-[ACP] + CO2 + CoA [RHEA:12080]
  Location: Cytoplasm
  Evidence for the pathway: by sequence model
Member: Enoyl-[acyl-carrier-protein] reductase [NADH], gene fabV (BURPS1106A_1647), UniProt A3NU97, EC 1.3.1.9
  a 2,3-saturated acyl-[ACP] + NAD(+) = a (2E)-enoyl-[ACP] + NADH + H(+) [RHEA:10240]
  Evidence for the pathway: by sequence model

Pathway: fatty acid biosynthesis (lipid metabolism) in Burkholderia pseudomallei (strain 1106a).
